PUT1 (SGD:S000004132)
GO-CAM causal activity model. Organism: Saccharomyces cerevisiae S288C.

Annotated activities:
- PUT1 acts in L-proline catabolic process [direct assay: PMID 20450881]
- PUT1 has proline dehydrogenase activity [mutant phenotype: PMID 387737]
Other statements:
- PUT1 (located in mitochondrion) [high throughput direct assay: PMID 16823961]